Alg10 (MGI:MGI:2146159)
Organism: Mus musculus
Type: Gene Ontology causal activity model

Annotated activities:
- Alg10 acts causally upstream of or within auditory receptor cell development (results in development of cochlear outer hair cell) [mutant phenotype: PMID 24303013]
- Alg10 acts causally upstream of or within sensory perception of sound [mutant phenotype: PMID 24303013]